tylosin biosynthesis

Organisms with evidence: Streptomyces fradiae
Source: MetaCyc
The source copy stores no step order; order and directions below are inferred from shared metabolites.

Reaction steps:
1. 2 malonyl-CoA + 5 (S)-methylmalonyl-CoA + 7 NADPH + 15 H+ + (2S)-ethylmalonyl-CoA => tylactone + 8 coenzyme A + 8 CO2 + 3 H2O + 7 NADP+ (EC 2.3.1.-; RXN-15064)
   enzyme: tylactone thioesterase [Streptomyces fradiae], encoded by tylO (Q54145)
   enzyme: tylactone synthase [Streptomyces fradiae], encoded by tylGI (O33954) + tylGII (O33955) + tylGIII (O33956) + tylGIV (O33957) + tylGV (O33958)
2. tylactone + dTDP-α-D-mycaminose => 5-O-β-mycaminosyltylactone + dTDP + H+ (EC 2.4.1.316; RXN-15063)
   enzyme: tylactone mycaminosyltransferase [Streptomyces fradiae], encoded by tylM3 (SFRA_32290) + tylM2 (P95747)
3. 5-O-β-mycaminosyltylactone + oxygen + 2 reduced ferredoxin [iron-sulfur] cluster + 2 H+ => 20-hydroxy-5-O-mycaminosyltylactone + H2O + 2 oxidized ferredoxin [iron-sulfur] cluster (EC 1.14.15.-; RXN-15062)
   enzyme: 5-O-mycaminosyltylactone C20-hydroxylase [Streptomyces fradiae], encoded by tylI (Q59910)
4. 20-hydroxy-5-O-mycaminosyltylactone + oxygen + 2 reduced ferredoxin [iron-sulfur] cluster + 2 H+ => 20-oxo-5-O-β-mycaminosyltylactone + 2 oxidized ferredoxin [iron-sulfur] cluster + 2 H2O (EC 1.14.15.-; RXN-15061)
   enzyme: 20-dehydro,23-deoxy-O-mycaminosyltylonolide C20-dehydrogenase [Streptomyces fradiae], encoded by tylI (Q59910)
5. 20-oxo-5-O-β-mycaminosyltylactone + oxygen + 2 reduced ferredoxin [iron-sulfur] cluster + 2 H+ => 5-O-β-mycaminosyltylonolide + H2O + 2 oxidized ferredoxin [iron-sulfur] cluster (EC 1.14.15.34; RXN-15060)
   enzyme: 20-oxo-5-O-mycaminosyltylactone 23-monooxygenase [Streptomyces fradiae], encoded by tylH1 (Q9ZHQ1)
6. 5-O-β-mycaminosyltylonolide + dTDP-6-deoxy-α-D-allose => demethyllactenocin + dTDP + H+ (EC 2.4.1.317; RXN-15059)
   enzyme: O-mycaminosyltylonolide 6-deoxyallosyltransferase [Streptomyces fradiae], encoded by tylN (O70023)
7. demethyllactenocin + dTDP-β-L-mycarose => demethylmacrocin + dTDP + H+ (EC 2.4.1.318; RXN-15058)
   enzyme: demethyllactenocin mycarosyltransferase [Streptomyces fradiae], encoded by tylCV (Q9XC67)
8. S-adenosyl-L-methionine + demethylmacrocin => H+ + S-adenosyl-L-homocysteine + macrocin (EC 2.1.1.102; DEMETHYLMACROCIN-O-METHYLTRANSFERASE-RXN)
   enzyme: demethylmacrocin O-methyltransferase [Streptomyces fradiae], encoded by tylE (Q9ZHQ4); cofactors: Mg2+
9. S-adenosyl-L-methionine + macrocin => tylosin + S-adenosyl-L-homocysteine + H+ (EC 2.1.1.101; MACROCIN-O-METHYLTRANSFERASE-RXN)
   enzyme: macrocin O-methyltransferase [Streptomyces fradiae], encoded by tylF (Q9S4D5); cofactors: Mg2+

Genes (14): tylO, tylGI, tylGII, tylGIII, tylGIV, tylGV, tylM3, tylM2, tylI, tylH1, tylN, tylCV, tylE, tylF

Identifier: PWY-7415
Pathway class: Macrolide Antibiotic Biosynthesis
Expected taxonomic range: Streptomyces
